RPL36P14 (Homo sapiens): relations recorded in Comparative Toxicogenomics Database

RPL36P14 is affected by Zinc deficiency [PMID 22171008].